microRNA: mmu-miR-9-5p
Species: Mus musculus
Database: miRTarBase
Content: experimentally tested microRNA to target interactions; genes are those of the organism named

Repressed targets with strong evidence (10):
- Hes1 (hes family bHLH transcription factor 1): Luciferase reporter assay; ChIP-seq, Immunoblot, Immunoprecipitaion, In situ hybridization, Luciferase reporter assay, qRT-PCR (site ACACTACGGTTTCTACA); PMID 21238922, 22840391
- Sirt1 (sirtuin 1): ELISA, Luciferase reporter assay, qRT-PCR, Western blot (site GAACAGCUAAUCUAGACCAAAGA); PMID 21288303
- Mycn (Mycn proto-oncogene, bHLH transcription factor): Immunofluorescence, qRT-PCR, Western blot; PMID 26238256
- Foxg1 (forkhead box G1): Luciferase reporter assay (site TTCTTTCCTTTTGTTTACTTTTAGACCAAAGATTGGATTCTAGCAAA); PMID 18842901
- Camkk2 (calcium/calmodulin-dependent protein kinase kinase 2, beta): Luciferase reporter assay, Western blot (site ACCAAAG, AGCUAUC); PMID 24603903
- Stmn1 (stathmin 1): qRT-PCR, Luciferase reporter assay, Western blot (site CATCCCCTTCCTAAATATCCAAAGA); PMID 20362537
- Runx1 (runt related transcription factor 1): Luciferase reporter assay, Western blot; Luciferase reporter assay, Western blot, Other; PMID 19114653, 26091714
- Zfp521 (zinc finger protein 521): Immunocytochemistry, Luciferase reporter assay, qRT-PCR, Western blot (site AAGAAGCAGCGUCGUUCCAAAGA); PMID 22465325
- Foxo3 (forkhead box O3): Immunoblot, Immunohistochemistry, Immunoprecipitaion, In situ hybridization, Luciferase reporter assay, qRT-PCR; PMID 26470727
- Erg (ETS transcription factor): Luciferase reporter assay, qRT-PCR, Western blot; PMID 26174629

Tested and not found to be a functional target (1):
- Cdh1 (cadherin 1): Luciferase reporter assay; PMID 35318299

Weak evidence from HITS-CLIP, PMID 19536157 (1):
- Slc10a2 (solute carrier family 10, member 2)

Weak evidence from HITS-CLIP, PMID 21258322 (8):
- Acer1 (alkaline ceramidase 1)
- Cdc14b (CDC14 cell division cycle 14B)
- Fbxl17 (F-box and leucine-rich repeat protein 17)
- Hacl2 (2-hydroxyacyl-CoA lyase 2)
- Ky (kyphoscoliosis peptidase)
- Slc14a2 (solute carrier family 14 (urea transporter), member 2)
- Slc16a7 (solute carrier family 16 (monocarboxylic acid transporters), member 7)
- Utp23 (UTP23 small subunit processome component)

Weak evidence from HITS-CLIP, PMID 23597149 (1):
- Bcl2l11 (BCL2 like 11)

Weak evidence from HITS-CLIP, PMID 25083871 (5):
Slc30a7 Slc35g1 Rassf3 Stam2 Sos1
